Other reactions (part 12 of 36)

ModelSEED model template for mycobacteria. Each reaction is followed by the functional roles that bring it into a model.

H2O + [3-Methyl-2-oxobutanoate dehydrogenase (lipoamide)] phosphate <=> Phosphate + [3-Methyl-2-oxobutanoate dehydrogenase (lipoamide)] (rxn06398; conditional)
ATP + [3-Methyl-2-oxobutanoate dehydrogenase (lipoamide)] <=> ADP + H+ + [3-Methyl-2-oxobutanoate dehydrogenase (lipoamide)] phosphate (rxn06399; conditional)
GDP-L-fucose + 1,4-beta-Galactosyl-N-acetyl-D-glucosaminyl-R <=> GDP + H+ + 1,4-beta-D-Galactosyl-(alpha-1,3-L-fucosyl)-N-acetyl-D-glucosaminyl- R (rxn06400; conditional)
UDP-galactose + Galactogen <=> UDP + H+ + 1,6-beta-D-Galactosylgalactogen (rxn06452; conditional)
5-10-Methylenetetrahydrofolate + FADH2 + tRNA UpsiC <=> FAD + Tetrahydrofolate + tRNA TpsiC (rxn06459; conditional)
S-Adenosyl-L-methionine + Desmosterol <=> S-Adenosyl-homocysteine + H+ + 24-Methylenecholesterol (rxn06465; gapfilling)
Acetyl-CoA + 2-Arylethylamine <=> CoA + H+ + N-Acetyl-2-arylethylamine (rxn06476; conditional)
Acetyl-CoA + Gentamicin C <=> CoA + H+ + N3'-Acetylgentamicin C (rxn06478; conditional)
S-Adenosyl-L-methionine + G(5')pppR-RNA <=> S-Adenosyl-homocysteine + m7G(5')pppR-RNA (rxn06490; conditional)
GTP + (5')ppPur-mRNA <=> PPi + G(5')pppR-RNA (rxn06499; conditional)
Pyruvate + H+ + 2,2-Dialkylglycine <=> CO2 + L-Alanine + Dialkyl ketone (rxn06509; conditional)
CPD-8528 <=> Glyoxalate + Peptidyl amide (rxn06514; conditional)
O2 + L-Ascorbate + H+ + Peptidylglycine <=> H2O + Dehydroascorbate + Peptidyl(2-hydroxyglycine) (rxn06524; conditional)
H2O + R-S-Glutathione <=> L-Glutamate + H+ + R-S-Alanylglycine (rxn06528; gapfilling)
S-Adenosyl-L-methionine + m7G(5')pppR-RNA <=> S-Adenosyl-homocysteine + H+ + m7G(5')pppRm-RNA (mRNA containing a 2'-O-methylpurine cap) (rxn06531; conditional)
H2O + Oxidized glutathione + Pyrimidodiazepine <=> 2 GSH + 6-Pyruvoyltetrahydropterin (rxn06547; conditional)
Myristoyl-CoA + Glycylpeptide <=> CoA + H+ + N-Tetradecanoylglycylpeptide (rxn06549; conditional)
Thioglycolate + 3-Chloro-L-alanine <=> H+ + Cl- + L-Carbocisteine (rxn06551; conditional)
  requires: S-carboxymethylcysteine synthase (EC 4.5.1.5)
L-Glutamine + D-Glutamyl-peptide <=> NH3 + H+ + 5-Glutamyl-D-glutamyl-peptide (rxn06554; gapfilling)
Palmitoyl-CoA + Myelin proteolipid <=> CoA + O-Palmitoyl-[myelin proteolipid] (rxn06559; conditional)
H2O + 1-Alkyl-2-acetyl-sn-glycerol <=> Acetate + H+ + 1-Alkyl-sn-glycerol (rxn06567; conditional)
O2 + 2-Oxoglutarate + Peptide L-aspartate <=> CO2 + Succinate + Peptide 3-hydroxy-L-aspartate (rxn06576; conditional)
NAD + Diphthamide <=> H+ + Nicotinamide + EF-2 N-(ADP-D-ribosyl)diphthamide (rxn06577; conditional)
GDP-L-fucose + beta-D-Galactosyl-R <=> GDP + H+ + alpha-L-Fucosyl-1,2-beta-D-galactosyl-R (rxn06581; conditional)
  requires: galactoside 2-alpha-L-fucosyltransferase (EC 2.4.1.69)
GDP-mannose + tRNA(Asp)-queuosine <=> GDP + H+ + tRNA(Asp)-O-5''-beta-D-mannosylqueuosine (rxn06582; conditional)
H2O + trdox + Peptide-L-methionine <=> trdrd + Peptide-L-methionine (S)-S-oxide (rxn06595; conditional)
Amino acid + (5-L-Glutamyl)-peptide <=> Peptide + 5-L-Glutamyl amino acid (rxn06608; conditional)
Lipoamide + 3MOP <=> CO2 + S-(2-Methylbutanoyl)-dihydrolipoamide-E (rxn06621; conditional)
Carbamoylphosphate + 3-Hydroxymethyl ceph-3-em-4-carboxylate <=> Phosphate + 3-Carbamoyloxymethylcephem (rxn06636; conditional)
H2O + 2'-Deoxyribonucleoside diphosphate + trdox <=> trdrd + Ribonucleoside diphosphate (rxn06641; conditional)
H2O + 2'-Deoxyribonucleoside triphosphate + trdox <=> Ribonucleoside triphosphate + trdrd (rxn06648; conditional)
  requires: ribonucleoside-triphosphate reductase (EC 1.17.4.2)
Acetyl-CoA + Ribosomal-protein L-alanine <=> CoA + H+ + Ribosomal-protein N-acetyl-L-alanine (rxn06649; conditional)
4 H2O + 3 NADP + CO2 + Lathosterol <=> 3 NADPH + 3 O2 + 3 H+ + Methostenol (rxn06655; conditional)
  requires: sterol-4alpha-carboxylate 3-dehydrogenase (decarboxylating) (EC 1.1.1.170) OR 3-keto-steroid reductase (EC 1.1.1.270)
GDP-mannose + Chitobiosyldiphosphodolichol <=> GDP + H+ + alpha-D-Mannosylchitobiosyldiphosphodolichol (rxn06656; conditional)
Acetyl-CoA + 2-Deoxystreptamine antibiotic <=> CoA + H+ + N3'-Acetyl-2-deoxystreptamine antibiotic (rxn06660; conditional)
UDP-galactose + D-Galactosyl-1,4-beta-D-glucosyl-R <=> UDP + H+ + D-Galactosyl-1,3-beta-D-galactosyl-1,4-beta-D-glucosyl-R (rxn06690; conditional)
ATP + Acetate + Citrate (pro-3S)-lyase (thiol form) <=> PPi + AMP + Citrate (pro-3S)-lyase (acetyl form) (rxn06694; conditional)
H2O + Citrate (pro-3S)-lyase (acetyl form) <=> Acetate + H+ + Citrate (pro-3S)-lyase (thiol form) (rxn06695; conditional)
H2O + DGDG <=> Galactose + MGDG (rxn06701; gapfilling)
UDP-N-acetylglucosamine + N-Acetyl-D-glucosaminyldiphosphodolichol <=> UDP + H+ + Chitobiosyldiphosphodolichol (rxn06709; conditional)
Lecithin + Retinol-(cellular-retinol-binding-protein) <=> 3-Lysolecithin + Retinyl-ester-(cellular-retinol-binding-protein) (rxn06717; conditional)
H2O + [Hydroxymethylglutaryl-CoA reductase (NADPH)] phosphate <=> Phosphate + [Hydroxymethylglutaryl-CoA reductase (NADPH)] (rxn06720; conditional)
ATP + [Hydroxymethylglutaryl-CoA reductase (NADPH)] <=> ADP + H+ + [Hydroxymethylglutaryl-CoA reductase (NADPH)] phosphate (rxn06725; conditional)
ATP + BIOT + Apo-[acetyl-CoA carboxylase] <=> PPi + AMP + H+ + Holo-[acetyl-CoA carboxylase] (rxn06726; conditional)
ATP + BIOT + Apo-[methylmalonyl-CoA-carboxyltransferase] <=> PPi + AMP + H+ + Holo-[methylmalonyl-CoA-carboxyltransferase] (rxn06727; conditional)
CMP-N-acetylneuraminate + alpha-N-Acetylneuraminyl-2,3-beta-D-galactosyl-R <=> CMP + H+ + alpha-N-Acetylneuraminyl-2,8-alpha-N-acetylneuraminyl-2,3-beta-D- galactosyl-R (rxn06728; conditional)
UDP-N-acetylglucosamine + beta-D-Galactosyl-1,3-N-acetyl-D-galactosaminyl-R <=> UDP + H+ + beta-D-Galactosyl-1,3-(N-acetyl-beta-D-glucosaminyl-1,6)-N-acetyl-D- galactosaminyl-R (rxn06731; conditional)
CDP-abequose + D-Mannosyl-L-rhamnosyl-D-galactose-1-diphospholipid <=> H+ + CDP + D-Abequosyl-D-mannosyl-rhamnosyl-D-galactose-1-diphospholipid (rxn06733; conditional)
ATP + BIOT + Apo-[propionyl-CoA-carboxylase (ATP-hydrolysing)] <=> PPi + AMP + H+ + Holo-[propionyl-CoA-carboxylase (ATP-hydrolysing)] (rxn06734; conditional)
CMP-N-acetylneuraminate + beta-D-Galactosyl-1,3-N-acetyl-D-galactosaminyl-R <=> CMP + H+ + alpha-N-Acetylneuraminyl-2,3-beta-D-galactosyl-1,3-N-acetyl-alpha-D- galactosaminyl-R (rxn06740; conditional)
UDP-N-acetyl-D-galactosamine + D-Glucuronyl-N-acetyl-1,3-beta-D-galactosaminylproteoglycan <=> UDP + H+ + N-Acetyl-beta-D-galactosaminyl-1,4-beta-D-glucuronyl-N-acetyl-1,3- beta-D-galactosaminylproteoglycan (rxn06741; conditional)
ATP + BIOT + Apo-[methylcrotonoyl-CoA-carboxylase] <=> PPi + AMP + H+ + Holo-[methylcrotonoyl-CoA-carboxylase] (rxn06742; conditional)
UDPglucuronate + 3-beta-D-Galactosyl-4-beta-D-galactosyl-O-beta-D-xylosylprotein <=> UDP + H+ + beta-D-Glucuronyl-1,3-D-galactosylproteoglycan (rxn06743; conditional)
CMP-N-acetylneuraminate + GA2 <=> CMP + H+ + GM2 (rxn06748; conditional)
  requires: lactosylceramide alpha-2,3-sialyltransferase (EC 2.4.99.9)
CMP-N-acetylneuraminate + GM2 <=> CMP + H+ + GD2 (rxn06750; conditional)
H2O + GM1 <=> Galactose + GM2 (rxn06751; gapfilling)
H2O + GM2 <=> Neu5Ac + GA2 (rxn06752; conditional)
3-phosphoadenylylsulfate + alpha-D-Glucosyl-1,6-alpha-D-glucosyl-1,6-alpha-D-glucosyl-1,3-1-O- alkyl-2-O-acylglycerol <=> Adenosine 3-5-bisphosphate + H+ + 6-Sulfo-alpha-D-glucosyl-1,6-alpha-D-glucosyl-1,6-alpha-D-glucosyl- 1,3-1-O-alkyl-2-O-acylglycerol (rxn06753; conditional)
CMP-N-acetylneuraminate + CPD-19631 <=> CMP + H+ + GM1 (rxn06757; conditional)
  requires: lactosylceramide alpha-2,3-sialyltransferase (EC 2.4.99.9)
CMP-N-acetylneuraminate + GM1 <=> CMP + H+ + GD1b (rxn06759; conditional)
Neu5Ac + GM1 <=> H2O + GD1a (rxn06760; conditional)
Phosphatidylglycerol + Aminoacyl-tRNA <=> tRNA + Aminoacyl-phosphatidylglycerol (rxn06763; gapfilling)
Se-Methylselenocysteine + (5-L-Glutamyl)-peptide <=> 5-L-Glutamyl-Se-methylselenocysteine + Peptide (rxn06817; conditional)
UDP-glucose + Cyanohydrin <=> UDP + H+ + Cyanoglycoside (rxn06822; conditional)
  requires: cyanohydrin beta-glucosyltransferase (EC 2.4.1.85)
H2O + Cyanoglycoside <=> D-Glucose + Cyanohydrin (rxn06823; conditional)
Acetyl-CoA + R-S-Alanine <=> CoA + H+ + Mercapturonate (rxn06824; gapfilling)
Undecaprenyl-diphospho-N-acetylmuramoyl-(N-acetylglucosamine)-L-alanyl-D-isoglutaminyl-L-lysyl-D-alanyl-D-alanine + 5 Glycyl-tRNA(Gly) <=> 5 H+ + Undecaprenyl-diphospho-N-acetylmuramoyl-(N-acetylglucosamine)-L- alanyl-D-isoglutaminyl-L-lysyl-(glycyl)5-D-alanyl-D-alanine + 5 tRNA(Gly) (rxn06837; gapfilling)
UDP-N-acetyl-D-galactosamine + Fuc-alpha1->2Gal-beta1->3GlcNAc-beta1->3Gal-beta1->4Glc-beta1-1'Cer <=> UDP + H+ + Type A glycolipid (rxn06857; gapfilling)
ATP + L-Glutamate + 10-Formyl-THF-L-glutamate <=> ADP + Phosphate + H+ + 10-Formyl-THF-polyglutamate (rxn06882; gapfilling)
Spermidine + [enzyme]-lysine <=> 1,3-Propanediamine + [eIF5A-precursor]-deoxyhypusine (rxn06900; conditional)
H+ + Isopentenyldiphosphate + trans,trans,cis-Geranylgeranyl diphosphate <=> PPi + Dehydrodolichol diphosphate (rxn06932; gapfilling)
O2 + Cl- <=> Chlorite (rxn06953; conditional)
  requires: chlorite O2-lyase (EC 1.13.11.49)
S-Adenosyl-L-methionine + Methylarsonite <=> S-Adenosyl-homocysteine + 2 H+ + Cacodylate (rxn06966; conditional)
NAD + H+ + Reducedferredoxin <=> NADH + Oxidizedferredoxin (rxn06990; conditional)
  requires: ferredoxin---NAD+ reductase (EC 1.18.1.3)
H2O + O2 + alpha-Amino acid <=> NH3 + H2O2 + 2-Oxo acid (rxn07053; conditional)
  requires: D-glutamate oxidase (EC 1.4.3.7)
H2O + H+ + Amide <=> NH3 + Carboxylic acid (rxn07056; conditional)
  requires: 5-aminopentanamidase (EC 3.5.1.30) OR peptidyl-glutaminase (EC 3.5.1.43)
CoA + Indolepyruvate + Oxidizedferredoxin <=> CO2 + H+ + S-2-(Indol-3-yl)acetyl-CoA + Reducedferredoxin (rxn07193; conditional)
2 RSH + ROOH <=> H2O + ROH + R-S-S-R (rxn07199; gapfilling)
NADP + H2 <=> NADPH + H+ (rxn07200; conditional)
11 NADPH + S-Adenosyl-L-methionine + Acetyl-CoA + 18 H+ + 8 Malonyl-CoA <=> 6 H2O + 11 NADP + 9 CoA + 8 CO2 + S-Adenosyl-homocysteine + Dihydromonacolin L (rxn07217; conditional)
NADPH + Acetyl-CoA + 3 H+ + 3 Malonyl-CoA <=> H2O + NADP + 4 CoA + 3 CO2 + 6-Methylsalicylate (rxn07218; conditional)
D-Fructose + NDP-glucose <=> Sucrose + NDP (rxn07221; conditional)
UDP-N-acetylglucosamine + 6-(alpha-D-Mannosyl)-beta-D-mannosyl-R <=> UDP + H+ + 6-(2-[N-Acetyl-beta-D-glucosaminyl]-alpha-D-mannosyl)-beta-D- mannosyl-R (rxn07222; conditional)
UDP-N-acetylglucosamine + beta-D-Mannosyl-R <=> UDP + H+ + 4-(N-Acetyl-beta-D-glucosaminyl)-beta-D-mannosyl-R (rxn07223; conditional)
2-Oxoglutarate + alpha,omega-Diamine <=> L-Glutamate + omega-Aminoaldehyde (rxn07225; conditional)
UDP-N-acetylglucosamine + beta-D-Glucuronosyl-(1->4)-N-acetyl-alpha-D-glucosaminylproteoglycan <=> UDP + H+ + N-Acetyl-alpha-D-glucosaminyl-(1->4)-beta-D-glucuronosyl-(1->4)-N- acetyl-alpha-D-glucosaminylproteoglycan (rxn07239; conditional)
UDPglucuronate + N-Acetyl-alpha-D-glucosaminyl-(1->4)-beta-D-glucuronosylproteoglycan <=> UDP + H+ + beta-D-Glucuronosyl-(1->4)-N-acetyl-alpha-D-glucosaminyl-(1->4)- beta-D-glucuronosylproteoglycan (rxn07240; conditional)
UDPglucuronate + N-Acetyl-beta-D-galactosaminyl-(1->4)-beta-D- glucuronosylproteoglycan <=> UDP + H+ + beta-D-Glucuronosyl-(1->3)-N-acetyl-beta-D-galactosaminyl-(1->4)- beta-D-glucuronosylproteoglycan (rxn07241; conditional)
NADH + H+ + Chinone <=> NAD + Quinol (rxn07251; conditional)
H+ + Chinone + Reduced nicotinamide riboside <=> Quinol + N-Ribosylnicotinamide (rxn07252; conditional)
  requires: ribosyldihydronicotinamide dehydrogenase (quinone) (EC 1.10.99.2)
UDP-N-acetylglucosamine + beta-D-Glucuronyl-1,3-D-galactosylproteoglycan <=> UDP + H+ + alpha-N-Acetyl-D-glucosaminyl-(1->4)-beta-D-glucuronosyl-(1->3)- beta-D-galactosyl-(1->3)-beta-D-galactosyl-(1->4)-beta-D- xylosylproteoglycan (rxn07268; conditional)
NAD + Spermidine <=> NADH + H+ + Dehydrospermidine (rxn07308; conditional)
NADH + H+ + N-(4-Aminobutylidene)-[enzyme]-lysine <=> NAD + [eIF5A-precursor]-deoxyhypusine (rxn07309; conditional)
[enzyme]-lysine + Dehydrospermidine <=> 1,3-Propanediamine + N-(4-Aminobutylidene)-[enzyme]-lysine (rxn07310; conditional)
15-cis-Phytoene <=> 2 H2 + 9,9'-Di-cis-zeta-carotene (rxn07341; gapfilling)
9,9'-Di-cis-zeta-carotene <=> 2 H2 + 7,9,7',9'-Tetra-cis-lycopene (rxn07342; gapfilling)
Lycopene <=> H2 + 3,4-Dehydrolycopene (rxn07349; gapfilling)
Rhodovibrin <=> H2 + Hydroxyspirilloxanthin (rxn07354; gapfilling)
Chloroxanthin <=> H2 + Demethylspheroidene (rxn07365; gapfilling)
gamma-Carotene + H2 <=> 1',2'-Dihydro-gamma-carotene (rxn07371; gapfilling)
H2O + Cholesterol-5alpha,6alpha-epoxide <=> 3beta,5alpha,6beta-Cholestanetriol (rxn07428; conditional)
H2O + O2 + L-Lysine <=> NH3 + H2O2 + Allysine (rxn07429; conditional)
H2O + L-Methionine + trdox <=> trdrd + L-Methionine (S)-S-oxide (rxn07437; conditional)
H2O + L-Methionine + trdox <=> trdrd + L-Methionine (R)-S-oxide (rxn07439; conditional)
  requires: L-methionine (R)-S-oxide reductase (EC 1.8.4.14)
FAD <=> AMP + H+ + Riboflavin cyclic-4',5'-phosphate (rxn07452; conditional)
  requires: FAD-AMP lyase (cyclizing) (EC 4.6.1.15)
2 ATP + NH3 + H2CO3 <=> 2 ADP + Phosphate + 2 H+ + Carbamoylphosphate (rxn07456; conditional)
H2O + Ala-Ala <=> 2 D-Alanine (rxn07466; conditional)
  requires: D-Ala-D-Ala dipeptidase (EC 3.4.13.22)
3-phosphoadenylylsulfate + Petromyzonol <=> Adenosine 3-5-bisphosphate + H+ + Petromyzonol 24-sulfate (rxn07604; conditional)
3-phosphoadenylylsulfate + Scymnol <=> Adenosine 3-5-bisphosphate + H+ + 5beta-Scymnol sulfate (rxn07605; conditional)
2 GTP <=> 2 PPi + cdiGMP (rxn07846; conditional)
ATP + ddca + 2-Acyl-sn-glycero-3-phosphoethanolamine dodecanoyl <=> PPi + AMP + phosphatidylethanolamine didodecanoyl (rxn07946; gapfilling)
ATP + Myristic acid + 2-Acyl-sn-glycero-3-phosphoethanolamine tetradecanoyl <=> PPi + AMP + phosphatidylethanolamine ditetradecanoyl (rxn07947; gapfilling)
ATP + tetradecenoate + 2-Acyl-sn-glycero-3-phosphoethanolamine tetradec-7-enoyl <=> PPi + AMP + phosphatidylethanolamine ditetradec-7-enoyl (rxn07948; gapfilling)
ATP + Palmitate + 2-Acyl-sn-glycero-3-phosphoethanolamine (n-C16:0) <=> PPi + AMP + phosphatidylethanolamine dihexadecanoyl (rxn07949; gapfilling)
ATP + hexadecenoate + 2-Acyl-sn-glycero-3-phosphoethanolamine hexadec-9-enoyl <=> PPi + AMP + phosphatidylethanolamine dihexadec-9enoyl (rxn07950; gapfilling)
ATP + ocdca + 2-Acyl-sn-glycero-3-phosphoethanolamine (n-C18:0) <=> PPi + AMP + phosphatidylethanolamine dioctadecanoyl (rxn07951; gapfilling)
ATP + octadecenoate + 2-Acyl-sn-glycero-3-phosphoethanolamine octadec-11-enoyl <=> PPi + AMP + phosphatidylethanolamine dioctadec-11-enoyl (rxn07952; gapfilling)
ATP + ddca + 2-Acyl-sn-glycero-3-phosphoglycerol dodecanoyl <=> PPi + AMP + Phosphatidylglycerol didodecanoyl (rxn07960; gapfilling)
ATP + Myristic acid + 2-Acyl-sn-glycero-3-phosphoglycerol tetradecanoyl <=> PPi + AMP + Phosphatidylglycerol ditetradecanoyl (rxn07961; gapfilling)
ATP + tetradecenoate + 2-Acyl-sn-glycero-3-phosphoglycerol tetradec-7-enoyl <=> PPi + AMP + Phosphatidylglycerol ditetradec-7-enoyl (rxn07962; gapfilling)
ATP + Palmitate + 2-Acyl-sn-glycero-3-phosphoglycerol hexadecanoyl <=> PPi + AMP + Phosphatidylglycerol dihexadecanoyl (rxn07963; gapfilling)
ATP + hexadecenoate + 2-Acyl-sn-glycero-3-phosphoglycerol hexadec-9-enoyl <=> PPi + AMP + Phosphatidylglycerol dihexadec-9-enoyl (rxn07964; gapfilling)
ATP + ocdca + 2-Acyl-sn-glycero-3-phosphoglycerol octadecanoyl <=> PPi + AMP + Phosphatidylglycerol dioctadecanoyl (rxn07965; gapfilling)
ATP + octadecenoate + 2-Acyl-sn-glycero-3-phosphoglycerol octadec-11-enoyl <=> PPi + AMP + Phosphatidylglycerol dioctadec-11-enoyl (rxn07966; gapfilling)
NADH + H+ + 2-Dehydro-D-gluconate <=> NAD + GLCN (rxn07967; gapfilling)
NADH + H+ + 2-Dehydro-L-gulonate <=> NAD + L-Idonate (rxn07969; gapfilling)
NADPH + H+ + 2-Dehydro-L-gulonate <=> NADP + L-Idonate (rxn07970; conditional)
  requires: gluconate 2-dehydrogenase (EC 1.1.1.215)
(R)-3-hydroxy-cis-dodec-5-enoyl-[acyl-carrier protein] <=> H2O + trans-3-cis-5-dodecenoyl-[acyl-carrier protein] (rxn07976; gapfilling)
(R)-3-hydroxy-cis-myristol-7-eoyl-[acyl-carrier protein] <=> H2O + trans-3-cis-7-myristoleoyl-[acyl-carrier protein] (rxn07977; gapfilling)
(R)-3-hydroxy-cis-palm-9-eoyl-[acyl-carrier protein] <=> H2O + trans-3-cis-9-palmitoleoyl-[acyl-carrier protein] (rxn07978; gapfilling)
R-3-Hydroxyoctadecanoyl-acyl-carrierprotein- <=> H2O + trans-octadec-2-enoyl-[acyl-carrier protein] (rxn07979; gapfilling)
(R)-3-hydroxy-cis-vacc-11-enoyl-[acyl-carrier protein] <=> H2O + trans-3-cis-11-vacceoyl-[acyl-carrier protein] (rxn07980; gapfilling)
(R)-3-Hydroxyacyl-[acyl-carrier protein] <=> H2O + But-2-enoyl-[acyl-carrier protein] (rxn07981; gapfilling)
NADPH + H+ + 3-oxo-cis-dodec-5-enoyl-[acyl-carrier protein] <=> NADP + (R)-3-hydroxy-cis-dodec-5-enoyl-[acyl-carrier protein] (rxn07987; gapfilling)
NADPH + H+ + 3-oxo-cis-myristol-7-eoyl-[acyl-carrier protein] <=> NADP + (R)-3-hydroxy-cis-myristol-7-eoyl-[acyl-carrier protein] (rxn07989; gapfilling)
NADPH + H+ + 3-oxo-cis-palm-9-eoyl-[acyl-carrier protein] <=> NADP + (R)-3-hydroxy-cis-palm-9-eoyl-[acyl-carrier protein] (rxn07991; gapfilling)
NADPH + H+ + 3-Oxooctadecanoyl-[acyl-carrier protein] <=> NADP + R-3-Hydroxyoctadecanoyl-acyl-carrierprotein- (rxn07992; gapfilling)
NADPH + H+ + 3-oxo-cis-vacc-11-enoyl-[acyl-carrier protein] <=> NADP + (R)-3-hydroxy-cis-vacc-11-enoyl-[acyl-carrier protein] (rxn07993; gapfilling)
NADPH + Acetoacetyl-ACP <=> NADP + (R)-3-Hydroxyacyl-[acyl-carrier protein] (rxn07994; gapfilling)
Malonyl-acyl-carrierprotein- + cis-dec-3-enoyl-[acyl-carrier protein] <=> CO2 + ACP + 3-oxo-cis-dodec-5-enoyl-[acyl-carrier protein] (rxn07997; gapfilling)
Malonyl-acyl-carrierprotein- + cis-dodec-5-enoyl-[acyl-carrier protein] <=> CO2 + ACP + 3-oxo-cis-myristol-7-eoyl-[acyl-carrier protein] (rxn07998; gapfilling)
Malonyl-acyl-carrierprotein- + Tetradecenoyl-ACP <=> CO2 + ACP + 3-oxo-cis-palm-9-eoyl-[acyl-carrier protein] (rxn08000; gapfilling)
Malonyl-acyl-carrierprotein- + Palmitoyl-ACP <=> CO2 + ACP + 3-Oxooctadecanoyl-[acyl-carrier protein] (rxn08001; gapfilling)
Malonyl-acyl-carrierprotein- + Hexadecenoyl-ACP <=> CO2 + ACP + 3-oxo-cis-vacc-11-enoyl-[acyl-carrier protein] (rxn08002; gapfilling)
H2O + L-alanine-D-glutamate-meso-2,6-diaminoheptanedioate-D-alanine <=> D-Alanine + L-alanine-D-glutamate-meso-2,6-diaminoheptanedioate (rxn08007; gapfilling)
H2O + 5'-Deoxyadenosine <=> Adenine + 5'-deoxyribose (rxn08013; gapfilling)
ATP + Myristic acid + ACP <=> PPi + AMP + Myristoyl-ACP (rxn08014; gapfilling)
ATP + ACP + tetradecenoate <=> PPi + AMP + H+ + Tetradecenoyl-ACP (rxn08015; gapfilling)
ATP + Palmitate + ACP <=> PPi + AMP + H+ + Palmitoyl-ACP (rxn08016; gapfilling)
ATP + ACP + hexadecenoate <=> PPi + AMP + H+ + Hexadecenoyl-ACP (rxn08017; gapfilling)
ATP + ACP + octadecenoate <=> PPi + AMP + H+ + Octadecenoyl-ACP (rxn08018; gapfilling)
ATP + ocdca + ACP <=> PPi + AMP + H+ + Octadecanoyl-ACP (rxn08019; gapfilling)
ATP + ddca + ACP <=> PPi + AMP + Dodecanoyl-ACP (rxn08020; gapfilling)
ATP + Decanoate + ACP <=> PPi + AMP + Decanoyl-ACP (rxn08021; gapfilling)
ATP + octanoate + ACP <=> PPi + AMP + Octanoyl-ACP (rxn08022; gapfilling)
dTDP-4-acetamido-4,6-dideoxy-D-galactose + Undecaprenyl-diphospho-N-acetylglucosamine-N-acetylmannosaminuronate <=> H+ + dTDP + Undecaprenyl-diphospho N-acetylglucosamine-N-acetylmannosaminuronate-N-acetamido-4,6-dideoxy-D-galactose (rxn08023; gapfilling)
Acetyl-CoA + Anthranilate <=> CoA + N-Acetylanthranilate (rxn08034; gapfilling)
H2O + N-Acetyl-D-galactosamine 1-phosphate <=> Phosphate + N-Acetyl-D-chondrosamine (rxn08035; gapfilling)
H2O + N-Acetyl-D-glucosamine1-phosphate <=> Phosphate + N-Acetyl-D-glucosamine (rxn08038; gapfilling)
Undecaprenyl diphospho N-acetyl-glucosamine + UDP-N-acetyl-D-mannosaminouronate <=> UDP + H+ + Undecaprenyl-diphospho-N-acetylglucosamine-N-acetylmannosaminuronate (rxn08045; gapfilling)
FAD + strcoa <=> FADH2 + (2E)-Octadecenoyl-CoA (rxn08053; gapfilling)
AMP + GTP <=> ADP + GDP (rxn08066; gapfilling)
AMP + ITP <=> ADP + IDP (rxn08067; gapfilling)
H2O + N-Acetyl-D-glucosamine(anhydrous)N-Acetylmuramyl-tripeptide <=> L-alanine-D-glutamate-meso-2,6-diaminoheptanedioate + N-Acetyl-D-glucosamine(anhydrous)N-Acetylmuramic acid (rxn08073; gapfilling)
H2O + 2 H+ + N-Acetyl-D-glucosamine(anhydrous)N-Acetylmuramyl-tripeptide <=> N-Acetyl-D-glucosamine + 1,6-anhydrous-N-Acetylmuramyl-tripeptide (rxn08074; gapfilling)
H2O + N-Acetyl-D-glucosamine(anhydrous)N-Acetylmuramyl-tetrapeptide <=> L-alanine-D-glutamate-meso-2,6-diaminoheptanedioate-D-alanine + N-Acetyl-D-glucosamine(anhydrous)N-Acetylmuramic acid (rxn08076; gapfilling)
H2O + N-Acetyl-D-glucosamine(anhydrous)N-Acetylmuramyl-tetrapeptide <=> D-Alanine + N-Acetyl-D-glucosamine(anhydrous)N-Acetylmuramyl-tripeptide (rxn08077; gapfilling)
H2O + 2 H+ + N-Acetyl-D-glucosamine(anhydrous)N-Acetylmuramyl-tetrapeptide <=> N-Acetyl-D-glucosamine + 1,6-anhydrous-N-Acetylmuramyl-tetrapeptide (rxn08078; gapfilling)
H2O + N-Acetyl-D-glucosamine(anhydrous)N-Acetylmuramic acid <=> N-Acetyl-D-glucosamine + 1,6-anhydrous-N-Acetylmuramate (rxn08080; gapfilling)
L-alanine-D-glutamate <=> L-alanine-L-glutamate (rxn08100; gapfilling)
Pyridoxal phosphate + L-Alanine <=> Pyruvate + Pyridoxamine phosphate (rxn08103; gapfilling)
H2O + NADP + Propanal <=> NADPH + 2 H+ + Propionate (rxn08110; gapfilling)
H2O + NAD + Butanal <=> NADH + 2 H+ + Butyrate (rxn08111; gapfilling)
applipoprotein + phosphatidylethanolamine dihexadecanoyl <=> H+ + Lipoprotein + 2-Acyl-sn-glycero-3-phosphoethanolamine (n-C16:0) (rxn08119; gapfilling)
applipoprotein + Phosphatidylglycerol dihexadecanoyl <=> H+ + Lipoprotein + 2-Acyl-sn-glycero-3-phosphoglycerol hexadecanoyl (rxn08120; gapfilling)
NADH + H+ + Acetol <=> NAD + (R)-1,2-Propanediol (rxn08122; gapfilling)
H2O + 1,6-anhydrous-N-Acetylmuramyl-tripeptide <=> 2 H+ + L-alanine-D-glutamate-meso-2,6-diaminoheptanedioate + 1,6-anhydrous-N-Acetylmuramate (rxn08123; gapfilling)
H2O + 1,6-anhydrous-N-Acetylmuramyl-tetrapeptide <=> 2 H+ + L-alanine-D-glutamate-meso-2,6-diaminoheptanedioate-D-alanine + 1,6-anhydrous-N-Acetylmuramate (rxn08124; gapfilling)
H2O + 1,6-anhydrous-N-Acetylmuramyl-tetrapeptide <=> D-Alanine + 1,6-anhydrous-N-Acetylmuramyl-tripeptide (rxn08125; gapfilling)
S-Adenosyl-L-methionine + 2-Demethylmenaquinol 8 <=> S-Adenosyl-homocysteine + H+ + Menaquinol 8 (rxn08130; gapfilling)
H2O + ATP + 1,6-anhydrous-N-Acetylmuramate <=> ADP + H+ + MurNAc 6-phosphate (rxn08136; gapfilling)
L-Aspartate + Ubiquinone-8 <=> Iminoaspartate + Ubiquinol-8 (rxn08166; gapfilling)
L-Aspartate + Menaquinone 8 <=> Iminoaspartate + Menaquinol 8 (rxn08167; gapfilling)
L-Aspartate + Fumarate <=> Succinate + Iminoaspartate (rxn08168; gapfilling)
2 GSH + H+ + Arsenate <=> H2O + Oxidized glutathione + Arsenite (rxn08171; gapfilling)
2 S-Adenosyl-L-methionine + phosphatidylethanolamine dihexadec-9enoyl <=> 2 S-Adenosyl-homocysteine + 3 H+ + cyclopropane phosphatidylethanolamine dihexadec-9,10-cyclo-anoyl (rxn08206; gapfilling)
2 S-Adenosyl-L-methionine + Phosphatidylglycerol dihexadec-9-enoyl <=> 2 S-Adenosyl-homocysteine + 2 H+ + cyclopropane phosphatidylglycerol dihexadec-9,10-cyclo-anoyl (rxn08207; gapfilling)
2 S-Adenosyl-L-methionine + phosphatidylethanolamine dioctadec-11-enoyl <=> 2 S-Adenosyl-homocysteine + 3 H+ + cyclopropane phosphatidylethanolamine dioctadec-11,12-cyclo-anoyl (rxn08208; gapfilling)
2 S-Adenosyl-L-methionine + Phosphatidylglycerol dioctadec-11-enoyl <=> 2 S-Adenosyl-homocysteine + 2 H+ + cyclopropane phosphatidylglycerol dioctadec-11,12-cyclo-anoyl (rxn08209; gapfilling)
H2O + cardiolipin tetradodecanoyl <=> 1,2-didodecanoyl-sn-glycerol 3-phosphate + Phosphatidylglycerol didodecanoyl (rxn08219; gapfilling)
H2O + cardiolipin tetratetradecanoyl <=> 1,2-ditetradecanoyl-sn-glycerol 3-phosphate + Phosphatidylglycerol ditetradecanoyl (rxn08220; gapfilling)
H2O + cardiolipin tetratetradec-7-enoyl <=> 1,2-ditetradec-7-enoyl-sn-glycerol 3-phosphate + Phosphatidylglycerol ditetradec-7-enoyl (rxn08221; gapfilling)
H2O + cardiolipin tetrahexadecanoyl <=> 1,2-dihexadecanoyl-sn-glycerol 3-phosphate + Phosphatidylglycerol dihexadecanoyl (rxn08222; gapfilling)
H2O + cardiolipin tetrahexadec-9-enoyl <=> 1,2-dihexadec-9-enoyl-sn-glycerol 3-phosphate + Phosphatidylglycerol dihexadec-9-enoyl (rxn08223; gapfilling)
H2O + cardiolipin tetraoctadecanoyl <=> 1,2-dioctadecanoyl-sn-glycerol 3-phosphate + Phosphatidylglycerol dioctadecanoyl (rxn08224; gapfilling)
H2O + cardiolipin tetraoctadec-11-enoyl <=> 1,2-dioctadec-11-enoyl-sn-glycerol 3-phosphate + Phosphatidylglycerol dioctadec-11-enoyl (rxn08225; gapfilling)
2 Phosphatidylglycerol didodecanoyl <=> Glycerol + cardiolipin tetradodecanoyl (rxn08226; gapfilling)
2 Phosphatidylglycerol ditetradecanoyl <=> Glycerol + cardiolipin tetratetradecanoyl (rxn08227; gapfilling)
2 Phosphatidylglycerol ditetradec-7-enoyl <=> Glycerol + cardiolipin tetratetradec-7-enoyl (rxn08228; gapfilling)
2 Phosphatidylglycerol dihexadecanoyl <=> Glycerol + cardiolipin tetrahexadecanoyl (rxn08229; gapfilling)
2 Phosphatidylglycerol dihexadec-9-enoyl <=> Glycerol + cardiolipin tetrahexadec-9-enoyl (rxn08230; gapfilling)
2 Phosphatidylglycerol dioctadecanoyl <=> Glycerol + cardiolipin tetraoctadecanoyl (rxn08231; gapfilling)
2 Phosphatidylglycerol dioctadec-11-enoyl <=> Glycerol + cardiolipin tetraoctadec-11-enoyl (rxn08232; gapfilling)
3 H+ + H2CO3 + Cyanate <=> 2 CO2 + NH3 (rxn08277; gapfilling)
H2O + H+ + dATP <=> NH3 + dITP (rxn08313; gapfilling)
H2O + 2,3-dihydroxybenzoylserine <=> L-Serine + 2,3-Dihydroxybenzoate (rxn08328; gapfilling)
7,8-Dihydroneopterin 3'-triphosphate <=> dihydromonapterin-triphosphate (rxn08341; gapfilling)
NADPH + H+ + 2,5-diketo-D-gluconate <=> NADP + 2-Dehydro-L-gulonate (rxn08345; conditional)
  requires: 2,5-didehydrogluconate reductase (EC 1.1.1.274)
NADH + H+ + 2,5-diketo-D-gluconate <=> NAD + 5-Dehydrogluconate (rxn08346; gapfilling)
NADPH + H+ + 2,5-diketo-D-gluconate <=> NADP + 5-Dehydrogluconate (rxn08347; conditional)
  requires: gluconate 2-dehydrogenase (EC 1.1.1.215)
S-Adenosyl-L-methionine + 2-Octaprenyl-3-methyl-5-hydroxy-6-methoxy-1,4-benzoquinol <=> S-Adenosyl-homocysteine + H+ + Ubiquinol-8 (rxn08353; gapfilling)
NADP + D-Serine <=> NADPH + H+ + 2-Aminomalonate semialdehyde (rxn08371; gapfilling)
ATP + 1-Deoxy-D-xylulose <=> ADP + H+ + 1-deoxy-D-xylulose5-phosphate (rxn08380; gapfilling)
NADH + H+ + trans-3-cis-5-dodecenoyl-[acyl-carrier protein] <=> NAD + cis-dodec-5-enoyl-[acyl-carrier protein] (rxn08386; gapfilling)
NADPH + H+ + trans-3-cis-5-dodecenoyl-[acyl-carrier protein] <=> NADP + cis-dodec-5-enoyl-[acyl-carrier protein] (rxn08387; gapfilling)
NADH + H+ + trans-3-cis-7-myristoleoyl-[acyl-carrier protein] <=> NAD + Tetradecenoyl-ACP (rxn08390; gapfilling)
NADPH + H+ + trans-3-cis-7-myristoleoyl-[acyl-carrier protein] <=> NADP + Tetradecenoyl-ACP (rxn08391; gapfilling)
NADH + H+ + (2E)-Hexadecenoyl-[acp] <=> NAD + Palmitoyl-ACP (rxn08392; gapfilling)
NADPH + H+ + (2E)-Hexadecenoyl-[acp] <=> NADP + Palmitoyl-ACP (rxn08393; gapfilling)
NADH + H+ + trans-3-cis-9-palmitoleoyl-[acyl-carrier protein] <=> NAD + Hexadecenoyl-ACP (rxn08394; gapfilling)
NADPH + H+ + trans-3-cis-9-palmitoleoyl-[acyl-carrier protein] <=> NADP + Hexadecenoyl-ACP (rxn08395; gapfilling)
NADH + H+ + trans-octadec-2-enoyl-[acyl-carrier protein] <=> NAD + Octadecanoyl-ACP (rxn08396; gapfilling)
NADPH + H+ + trans-octadec-2-enoyl-[acyl-carrier protein] <=> NADP + Octadecanoyl-ACP (rxn08397; gapfilling)
NADH + H+ + trans-3-cis-11-vacceoyl-[acyl-carrier protein] <=> NAD + Octadecenoyl-ACP (rxn08398; gapfilling)
NADPH + H+ + trans-3-cis-11-vacceoyl-[acyl-carrier protein] <=> NADP + Octadecenoyl-ACP (rxn08399; gapfilling)
4 H+ + core oligosaccharide lipid A + (enterobacterial common antigen)x4 undecaprenyl-diphosphate <=> Bactoprenyl diphosphate + (enterobacterial common antigen)x4 core oligosaccharide lipid A (rxn08407; gapfilling)
2 Undecaprenyl-diphospho N-acetylglucosamine-N-acetylmannosaminuronate-N-acetamido-4,6-dideoxy-D-galactose <=> H+ + Bactoprenyl diphosphate + (enterobacterial common antigen)x2 undecaprenyl-diphosphate (rxn08408; gapfilling)
(enterobacterial common antigen)x2 undecaprenyl-diphosphate + Undecaprenyl-diphospho N-acetylglucosamine-N-acetylmannosaminuronate-N-acetamido-4,6-dideoxy-D-galactose <=> H+ + Bactoprenyl diphosphate + (enterobacterial common antigen)x3 undecaprenyl-diphosphate (rxn08409; gapfilling)
(enterobacterial common antigen)x3 undecaprenyl-diphosphate + Undecaprenyl-diphospho N-acetylglucosamine-N-acetylmannosaminuronate-N-acetamido-4,6-dideoxy-D-galactose <=> H+ + Bactoprenyl diphosphate + (enterobacterial common antigen)x4 undecaprenyl-diphosphate (rxn08410; gapfilling)
(S)-3-Hydroxyoctadecanoyl-CoA <=> H2O + (2E)-Octadecenoyl-CoA (rxn08413; gapfilling)
3 H+ + kdo2-lipid iva + Hexadecenoyl-ACP <=> ACP + KDO(2)-lipid IV(A) with palmitoleoyl (rxn08417; gapfilling)
Myristoyl-ACP + KDO(2)-lipid IV(A) with palmitoleoyl <=> 2 H+ + ACP + cold adapted KDO(2)-lipid (A) (rxn08418; gapfilling)
3 (2,3-Dihydroxybenzoyl)adenylate + 3 L-seryl-AMP <=> 6 AMP + 12 H+ + Enterobactin (rxn08420; gapfilling)
3 H2O + Enterobactin <=> 3 H+ + 3 2,3-dihydroxybenzoylserine (rxn08421; gapfilling)
D-fructose-6-phosphate <=> Glyceraldehyde3-phosphate + Glycerone (rxn08429; gapfilling)
H2O + D-fructose-6-phosphate <=> Phosphate + D-Fructose (rxn08430; gapfilling)
H2O + Tetradecenoyl-ACP <=> ACP + tetradecenoate (rxn08435; gapfilling)
H2O + Palmitoyl-ACP <=> Palmitate + ACP (rxn08436; gapfilling)
H2O + Hexadecenoyl-ACP <=> ACP + hexadecenoate (rxn08437; gapfilling)
H2O + Decanoyl-CoA <=> CoA + H+ + Decanoate (rxn08439; gapfilling)
H2O + Lauroyl-CoA <=> CoA + H+ + ddca (rxn08440; gapfilling)
H2O + Myristoyl-CoA <=> CoA + H+ + Myristic acid (rxn08441; gapfilling)
H2O + Tetradecenoyl-CoA <=> CoA + 2 H+ + tetradecenoate (rxn08442; gapfilling)
H2O + Hexadecenoyl-CoA <=> CoA + 2 H+ + hexadecenoate (rxn08443; gapfilling)
H2O + Octadecenoyl-CoA <=> CoA + 2 H+ + octadecenoate (rxn08445; gapfilling)
H2O + Hexanoyl-CoA <=> CoA + H+ + Hexanoate (rxn08446; gapfilling)
H2O + Octanoyl-CoA <=> CoA + H+ + octanoate (rxn08447; gapfilling)
NADH + FAD + H+ <=> NAD + FADH2 (rxn08458; conditional)
NAD + hydroxymethylglutathione <=> NADH + H+ + S-Formylglutathione (rxn08460; gapfilling)
GSH + Formaldehyde <=> hydroxymethylglutathione (rxn08463; gapfilling)
ferric 2,3-dihydroxybenzoylserine <=> Fe+3 + 2,3-dihydroxybenzoylserine (rxn08480; gapfilling)
FADH2 + 2 Fe+3 <=> FAD + 2 H+ + 2 Fe+2 (rxn08491; gapfilling)
NADPH + H+ + flavodoxin (oxidized) <=> NADP + flavodoxin (reduced) (rxn08519; gapfilling)
NADH + H+ + Riboflavin <=> NAD + Reduced riboflavin (rxn08521; conditional)
H2O + fructoselysine Phosphate <=> L-Lysine + H+ + D-glucose-6-phosphate (rxn08530; gapfilling)
ATP + fructoselysine <=> ADP + fructoselysine Phosphate (rxn08532; gapfilling)
H2O + D-Galactose 1-phosphate <=> Phosphate + Galactose (rxn08571; gapfilling)
beta D-Galactose <=> Galactose (rxn08582; gapfilling)
GDP-4-dehydro-D-rhamnose <=> GDP-4-oxo-L-fucose (rxn08597; gapfilling)
H2O + GDP-mannose <=> GDP + H+ + D-Mannose (rxn08599; gapfilling)
H2O + O2 + gamma-glutamyl-putrescine <=> NH3 + H2O2 + gamma-glutamyl-gamma-butyraldehyde (rxn08603; gapfilling)
ATP + L-Glutamate + Putrescine <=> ADP + Phosphate + H+ + gamma-glutamyl-putrescine (rxn08604; gapfilling)
Glycogen <=> branching glycogen (rxn08605; gapfilling)
Acetyl-CoA + D-Glucose <=> CoA + 6-Acetyl-D-glucose (rxn08607; gapfilling)
NADPH + H+ + GDP-4-oxo-L-fucose <=> NADP + GDP-L-fucose (rxn08666; gapfilling)
H2O + GppppG <=> 2 GDP + 2 H+ (rxn08667; gapfilling)
2 GSH + glutaredoxin (oxidized) <=> Oxidized glutathione + glutaredoxin (reduced) (rxn08670; gapfilling)
H2O + D-Glucuronate 1-phosphate <=> Phosphate + H+ + Glucuronate (rxn08684; gapfilling)
2 O2 + H2S <=> Sulfate + H+ (rxn08688; gapfilling)
NAD + (S)-3-Hydroxyoctadecanoyl-CoA <=> NADH + H+ + 3-Oxostearoyl-CoA (rxn08700; gapfilling)
Hexadecenoyl-CoA <=> H+ + (2E)-Hexadecenoyl-CoA (rxn08706; gapfilling)
Acetyl-CoA + Hexanoate <=> Acetate + Hexanoyl-CoA (rxn08733; gapfilling)
NADPH + H+ + 2-Aceto-2-hydroxybutanoate <=> NADP + 2,3-Dihydroxy-3-methylvalerate (rxn08764; gapfilling)
CoA + 3-Oxostearoyl-CoA <=> Acetyl-CoA + Palmitoyl-CoA (rxn08767; gapfilling)
core oligosaccharide lipid A + undecaprenyl phosphate-4-amino-4-deoxy-L-arabinose <=> 2 H+ + Undecaprenylphosphate + 4-Amino-4-deoxy-L-arabinose modified core oligosaccharide lipid A (rxn08772; gapfilling)
H2O + L-alanine-D-glutamate-meso-2,6-diaminoheptanedioate <=> meso-2,6-Diaminopimelate + L-alanine-D-glutamate (rxn08773; gapfilling)
H2O + L-alanine-L-glutamate <=> L-Glutamate + L-Alanine (rxn08775; gapfilling)
3 H+ + Palmitate + kdo2-lipid a <=> H2O + hepta-acylated KDO(2)-lipid (A) (rxn08790; gapfilling)
2-Acyl-sn-glycero-3-phosphoethanolamine dodecanoyl + Phosphatidylglycerol didodecanoyl <=> Glycerophosphoethanolamine + acyl phosphatidylglycerol dodecanoyl (rxn08824; gapfilling)
2-Acyl-sn-glycero-3-phosphoethanolamine tetradecanoyl + Phosphatidylglycerol ditetradecanoyl <=> Glycerophosphoethanolamine + acyl phosphatidylglycerol tetradecanoyl (rxn08825; gapfilling)
2-Acyl-sn-glycero-3-phosphoethanolamine tetradec-7-enoyl + Phosphatidylglycerol ditetradec-7-enoyl <=> Glycerophosphoethanolamine + acyl phosphatidylglycerol tetradec-7-enoyl (rxn08826; gapfilling)